Pathway: S-adenosyl-L-methionine biosynthesis
Organism: Solidesulfovibrio magneticus (strain ATCC 700980 / DSM 13731 / RS-1) (Desulfovibrio magneticus)

Class: Amino-acid biosynthesis

Sub-pathway: S-adenosyl-L-methionine from L-methionine
Step 1 of 1: S-adenosylmethionine synthase, gene metK (DMR_42050), UniProt C4XPZ6, EC 2.5.1.6
  L-methionine + ATP + H2O = S-adenosyl-L-methionine + phosphate + diphosphate [RHEA:21080]
  Cofactors: Mg(2+), K(+)
  Location: Cytoplasm
  Function: Catalyzes the formation of S-adenosylmethionine (AdoMet) from methionine and ATP. The overall synthetic reaction is composed of two sequential steps, AdoMet formation and the subsequent tripolyphosphate hydrolysis which occurs prior to release of AdoMet from the enzyme.
  Evidence for the pathway: by sequence model
